Auxin-regulated TFRN attenuates chlorophyll biosynthesis
Computational Reconstruction of the Transcription Factor Regulatory Network Induced by Auxin in Arabidopsis thaliana L. Nadya A. Omelyanchuk, et al. Plants (Basel). 2024 Jul;13(14). PMC11280061, F5

Auxin-regulated TFRN attenuates chlorophyll biosynthesis. Green filled boxes stand for the substrates/products of the reactions involved in the chlorophyll biosynthesis pathway. Green arrows denote chemical transformations. Orange filled boxes signify dDEGs, which encode chlorophyll biosynthesis enzymes. TFRN is represented by its interconnected US–DA part supplemented with the free-standing US NAM, which is the regulator of one dDEG encoding a chlorophyll biosynthesis enzyme. The numbers in blue boxes denote ordinal numbers of the steps in the chlorophyll biosynthesis pathway (only the ones affected by USes/DAs are represented). Next to a TF, these numbers indicate that the TF regulates chlorophyll biosynthesis genes at the corresponding step. A “plus” sign in a blue box denotes entering of an additional chain of reactions to the main one. US, upregulated suppressor; DA, downregulated activator. Abbreviations for the chlorophyll biosynthesis genes (or genes/enzymes if gene and enzyme names differ): ALBINA 1/Magnesium chelatase (ALB1/MgMT), CHLORINA 1/Chlorophyllide a oxygenase (CH1/CAO), CHLOROPHYLL 27/Mg protoporphyrin IX monomethylester cyclase (CHL27/MgMT), CHLOROPHYLL G/Chlorophyll synthase (CHLG/CHLG), CHLOROPHYLL I1/Magnesium chelatase (CHLI1/MgMT), CHLOROPHYLL I2/Magnesium chelatase (CHLI2/MgMT), GENOMES UNCOUPLED 5/Magnesium chelatase (GUN5/MgMT), HEME A1/Glutamyl tRNA reductase (HEMA1/GluTR), HEME A2/Glutamyl tRNA reductase (HEMA2/GluTR), HEME D/Uroporphyrinogen III synthase (HEMD/UROS), HEME E2/Uroporphyrinogen III decarboxylase (HEME2/UROD), HEME G2/Protoporphyrinogen oxidase (HEMG2/PPOX), GLUTAMATE 1 SEMIALDEHYDE 2,1 AMINOMUTASE 1/Glutamate 1-semialdehyde 2,1 aminomutase (GSA1/GSA-AT), GLUTAMATE 1 SEMIALDEHYDE 2,1 AMINOMUTASE 2/Glutamate 1 semialdehyde 2,1 aminomutase (GSA2/GSA-AT), PHYTYL CHLOROPHYLL/Geranylgeranyl reductase (CHLP/GGR), PROTOCHLOROPHYLLIDE OXIDOREDUCTASE B (PORB). Abbreviations for the substrates: 5-aminolevulinic acid (ALA), Glutamate 1-semialdehyde (GSA), Phytyl diphosphate (Phytyl-PP), geranylgeranyl-diphosphate (GG-PP)

Possible Homo sapiens genes, matched automatically to the figure's text: CCT6A, GNAS, GNAL, BIRC5, ELF3, DUSP8, KRT85, SKP1, CAMTA1, STAC3, CHTF18
